Candidate Homo sapiens genes, from OCR of the figure and alias matching: PRKAG2, PRKAA1, PRKAA2, PRKAB1, PRKAB2, PRKAG1, PRKAG3, HMGCR, LDLR, MAPK3, MAPK1, COG2

Caption: The mechanism of action of soy peptides in HepG2 cells, adapted from Lammi et al., 2015 []. Three distinct pathways lead to increased LDLR activity, which can bind and transport extracellular LDL into liver cells with final hypocholesterolemic effects. (1) Soy peptides, which enter the pathway that stabilizes mRNA levels contributing to the increased levels of LDLR protein in the plasma membrane and increased LDL-C uptake. (2) Soy peptides activate AMPK which, by phosphorylation inactivates the target substrate HMGCR, the key enzyme involved in cholesterol synthesis. This step is associated with decreased intracellular level of cholesterol. (3) Decreased intracellular cholesterol levels activate the transcription factor SREBP-2 which, in turn, activates the transcription of genes LDLR and HMGCR resulting in increased levels of proteins LDLR and HMGCR, respectively. Abbreviations: AMPK, adenosine monophospate-activated protein kinase; ERK1/2, extracellular signal-regulated protein kinases 1 and 2; HMGCR, 3-hydroxy-3-methylglutaryl coenzyme A reductase; LDL-C, low-density lipoprotein-cholesterol; LDLR, low-density lipoprotein receptor; MEK1/2, mitogen-activated protein kinases 1 and 2; SREBP, Sterol regulatory element-binding protein. (+), increased effect; (−), decreased effect.
Paper: Regulation of Cholesterol Metabolism by Bioactive Components of Soy Proteins: Novel Translational Evidence. Giusy Rita Caponio, et al. Int J Mol Sci. 2021 Jan;22(1):227. PMC7794713, F5
Pathway figure: Mechanism of action of soy peptides in HepG2 cells, adapted from Lammi et al., 2015
